Drug: Vonapanitase (USAN/INN)
KEGG drug D11770

## Properties
- Type: Peptide
- Sequence: VVGGTEAGRN SWPSQISLQY RSGGSWYHTC GGTLIRQNWV MTAAHCVDYQ KTFRVVAGDH NLSQNDGTEQ YVSVQKIVVH PYWNSDNVAA GYDIALLRLA QSVTLNSYVQ LGVLPQEGAI LANNSPCYIT GWGKTKTNGQ LAQTLQQAYL PSVDYAICSS SSYWGSTVKN TMVCAGGDGV RSGCQGDSGG PLHCLVNGKY SLHGVTSFVS SRGCNVSRKP TVFTRVSAYI SWINNVIASN (Disulfide bridge: 30-46, 127-194, 158-174, 184-214)

## Efficacy
- Enzyme replacement (pancreatic elastase)

## Targets
- CELA1

## Classification
- Target-based classification of drugs > Enzymes > Hydrolases (EC3) > Serine peptidases > CELA1

## Comment
- Enzyme replacement therapy product
- Prevent hemodialysis vascular access failure

## Cross-references
- CAS: 944132-02-9
- PubChem: 405226636
